Normal erectile physiology and arthritis-induced ed pathological mechanism
From arthritis to erectile dysfunction: potential pathophysiological mechanisms and multidisciplinary integrated management. Binbin Wang, et al. Front Cell Dev Biol. 2026 Mar 27;14(NA). PMC13066131, F1

Normal erectile physiology and arthritis-induced ed pathological mechanism. This diagram shows the “NO–cGMP–PKG” axis (key for normal erection) and how arthritis may induce ED by disrupting this pathway via inflammation/endothelial dysfunction. Left Panel (A): Normal Erection. Sexual stimulation triggers NO production (mediated by nNOS/eNOS). NO activates sGC in VSMCs to produce cGMP, which then activates PKG. PKG reduces intracellular Ca2+, relaxes cavernous smooth muscle, and promotes penile arterial dilation/sinusoidal engorgement to complete erection. Right Panel: Arthritis-Induced ED. B (IA): Proinflammatory cytokines (e.g., TNF-α) increase ROS, suppress nNOS/eNOS, reduce NO, and damage endothelium. C (Gout): Hyperuricemia acts via four ways: ROS/NO depletion, eNOS inhibition, MLCK/MLC2-mediated abnormal contraction, and reduced active vitamin D. These processes collectively impair NO-cGMP signaling/endothelium, reducing penile blood supply and contributing to ED. Abbreviations: NO, nitric oxide; cGMP, cyclic guanosine monophosphate; PKG, protein kinase G; ED, erectile dysfunction; nNOS/eNOS, neuronal/endothelial nitric oxide synthase; sGC, soluble guanylate cyclase; VSMCs, vascular smooth muscle cells; CC, corpus cavernosum; CCSMCs, corpus cavernosum smooth muscle cells; Ca2+, calcium ion; TNF-α, tumor necrosis factor-α; ROS, reactive oxygen species; MLCK, myosin light chain kinase; MLC2, myosin light chain 2; GTP, guanosine triphosphate; PF, pelvic floor; UA, uric acid; HLA-B27, human leukocyte antigen B27; IA, inflammatory arthritis; Gout, gouty arthritis
